SynGO synapse annotation of Septin3
Organism: Mus musculus
Type: Gene Ontology causal activity model
Rationale: Figure 7: immunogold EM showed Septin-3 (SEPT3) localized to mitochondria, double-membrane and multivesicular body-like structures and LC3B positive autophagic vesicles in cortical samples. Figure S3: immunogold EM showed Septin-3 (SEPT3) localized to the presynapse. No clear subcellular localization within the presynapse can be discerned from presented images.. Experimental description: supplemental figures; "Fig. S3 Electron micrographs of mouse brain slice" antibody: mouse anti-SEPT3, 1:50 (sc-74431, Santa Cruz)

Annotated activities:
1. activity of Septin3 [PMID 35932293]
   occurs in: presynapse [PMID 35932293]

Gene products: Septin3